MNXR174379: 1,6-beta-D-glucan glucanohydrolase

Reaction: 1 6 beta D Glucan = Oligomers-Of-16beta-D-Glucans
Not balanced or not checked.
EC numbers: 3.2.1.75 (glucan endo-1,6-beta-glucosidase)

The same reaction in each source database:
- ModelSEED rxn17990 (1,6-beta-D-glucan glucanohydrolase; 3.2.1.75-RXN.c; 6-beta-D-glucan glucanohydrolase; beta-1,6-glucan 6-glucanohydrolase; beta-1,6-glucan hydrolase; beta-1,6-glucanase-pustulanase; beta-1->6)-beta-D-glucanase; endo-1,6-beta-glucanase; glucan endo-1,6-beta-glucosidase): 1-6-beta-D-Glucan = Oligomers-Of-16beta-D-Glucans
